Reaction class: C1c-C2y:N1a+*-*+N2x:C1b+C6a-C1x+C6a; N1a-N2x:*-C2y:C1b-C1x
KEGG reaction class RC00297 (atom-type changes at the reaction centre, the different atoms and the matched atoms)

Substrate-product pairs:
L-Lysine / Delta1-Piperideine-2-carboxylate

Reactions:
L-Lysine + NAD+ <=> Delta1-Piperideine-2-carboxylate + Ammonia + NADH + H+ (R00445)
